A compound

[Properties]
  Formula: C20H28N2O5S
  Exact mass: 408.1719
  Mol weight: 408.51

The compound described above: Tamsulosin
KEGG compound C07124

[Comment]
  Same as: D08560

[Cross-references]
  CAS: 106133-20-4
  PubChem: 9334
  ChEBI: 9398
  PDB-CCD: JGX[PDBj]
  J-GLOBAL: J340.699G
